Regulon: TPP regulon
Species: Jannaschia sp. CCS1
Database: RegPrecise 3
Biological process: Thiamine biosynthesis
Effector: Thiamine pyrophosphate
Regulator family: RF00059
Regulog: TPP - Rhodobacterales
Regulator type: RNA regulatory element
Size: 3 genes in 1 operons
Method: comparative genomics reconstruction; positions are relative to the first gene's start codon

Regulated operons:
Operon thiB-thiP-thiQ
  Element: TAGCGGTACCTCGGG... at -160 (score 52.9)
  thiB (Jann_0330): Thiamin ABC transporter, substrate-binding component
  thiP (Jann_0329): Thiamin ABC transporter, transmembrane component
  thiQ (Jann_0328): Thiamin ABC transporter, ATPase component / Thiamine transport ATP-binding protein thiQ
